Akt/mTOR pathway in schizophrenia
mTOR-Related Brain Dysfunctions in Neuropsychiatric Disorders. Larisa Ryskalin, et al. Int J Mol Sci. 2018 Aug;19(8):2226. PMC6121884, F3

The Akt/mTOR pathway in schizophrenia. The cartoon summarizes key proteins involved in schizophrenia (lightning bolts), which converge on the overactivation of the Akt/mTOR pathway. These include disrupted in schizophrenia 1 (DISC1), neuregulin-1 (NRG1)/avian erythroblastosis oncogene B4-like protein (ErbB4), and collapsin response mediator protein 2 (CRMP2), as well as dopamine D1 receptors (D1R), which in turn are modulated by DISC1 and NRG1/ErbB4.

Possible Homo sapiens genes, matched automatically to the figure's text: NRG1, ERBB4, DISC1, TSC2, TSC1, CDK5, MTOR, ULK1, ATG13
Possible Mus musculus genes, matched automatically to the figure's text: Nrg1, Erbb4, Disc1, Tsc2, Tsc1, Cdk5, Mtor, Ulk1, Atg13
